Reaction: 2 Ascorbate radical = L-dehydroascorbic acid + L-ascorbate
Not balanced or not checked.

The same reaction in each source database:
- ModelSEED: 3 H+ + 2 Ascorbate radical = L-Ascorbate + Dehydroascorbate

Names: R03186; L-ascorbate peroxidase; L-ascorbate:hydrogen-peroxide oxidoreductase; L-ascorbic acid peroxidase; L-ascorbic acid-specific peroxidase; ascorbate peroxidase; ascorbic acid peroxidase; RXN-3523; rxn1135_p; rxn1135_m
EC numbers: 1.11.1.11 (L-ascorbate peroxidase)
Source identifiers: ModelSEED rxn02280, ModelSEED rxn32055, ModelSEED rxn32056
MetaNetX MNXR191898
